MNXR142661: R group artificial flux

Reaction: 8 hexacosanoyl-CoA (MNXM1103880) = 13 R group 5 Coenzyme A homo sapiens (MNXM4800)
Not balanced or not checked.
Compounds:
- hexacosanoyl-CoA (MNXM1103880; chebi:64868), C47H82N7O17P3S, charge -4, SMILES CCCCCCCCCCCCCCCCCCCCCCCCCC(=O)SCCNC(=O)CCNC(=O)[C@H](O)C(C)(C)COP(=O)([O-])OP(=O)([O-])OC[C@H]1O[C@@H](N2C=NC3=C2N=CN=C3N)[C@H](O)[C@@H]1OP(=O)([O-])[O-]
- R group 5 Coenzyme A homo sapiens (MNXM4800; biggM:R5coa_hs)

The same reaction in each source database:
- BiGG ARTFR52 (R group artificial flux): 1.625 R group 5 Coenzyme A homo sapiens = Hexacosanoyl CoA  n C260CoA  C47H82N7O17P3S
